Norgestrel
organism not stated, Comparative Toxicogenomics Database, MeSH D009644

Norgestrel results in increased activity of protein:
- ESR2 (PMID 10836199)
